MNXR177658: RXN0-363.c

Reaction: xanthosine + H2O = xanthine + aldehydo-D-ribose
Mass and charge balanced.
Compounds:
- xanthosine (MNXM1103769; chebi:18107), C10H12N4O6, charge 0, SMILES O=C1NC(=O)C2=C(N1)N([C@@H]1O[C@H](CO)[C@@H](O)[C@H]1O)C=N2
- H2O (WATER; mnx:WATER), H2O, charge 0, SMILES [H]O[H]
- xanthine (MNXM174; chebi:17712), C5H4N4O2, charge 0, SMILES O=C1NC(=O)C2=C(NC=N2)N1
- aldehydo-D-ribose (MNXM732918; chebi:47014), C5H10O5, charge 0, SMILES O=C[C@H](O)[C@H](O)[C@H](O)CO
EC numbers: 3.2.2.1 (purine nucleosidase)

The same reaction in each source database:
- ModelSEED rxn26066 (RXN0-363.c): H2O + Xanthosine = XAN + RIBOSE
